Receptor: ENG
Organism: Homo sapiens
Protein name: Endoglin

Ligands in cell-cell communication lists:
BMP2 (Bone morphogenetic protein 2): listed by Baccin 2019 (via LIANA), CellTalkDB, Cellinker (via LIANA), ConnectomeDB2025, EMBRACE (via LIANA), LIANA consensus, LRdb, NicheNet v1, NicheNet v2, OmniPath ligrecextra, Qiao 2014, Ramilowski 2015, connectomeDB2020, iTALK; secreted ligand; literature supported; predicted; PMID 9872992
BMP7 (Bone morphogenetic protein 7): listed by Baccin 2019 (via LIANA), CellTalkDB, Cellinker (via LIANA), ConnectomeDB2025, EMBRACE (via LIANA), LIANA consensus, LRdb, NicheNet v1, NicheNet v2, OmniPath ligrecextra, Qiao 2014, Ramilowski 2015, connectomeDB2020, iTALK; secreted ligand; literature supported; predicted; PMID 9872992, 16189514
TGFB1 (Transforming growth factor beta-1 proprotein): listed by Baccin 2019 (via LIANA), CellTalkDB, Cellinker (via LIANA), EMBRACE (via LIANA), LIANA consensus, LRdb, NicheNet v1, NicheNet v2, OmniPath ligrecextra, Qiao 2014, Ramilowski 2015, connectomeDB2020, iTALK; secreted ligand; literature supported; predicted; growth factor; PMID 12015308, 8655583, 9872992, 16189514
TGFB3 (Transforming growth factor beta-3 proprotein): listed by Baccin 2019 (via LIANA), CellTalkDB, Cellinker (via LIANA), ConnectomeDB2025, EMBRACE (via LIANA), LIANA consensus, LRdb, NicheNet v1, NicheNet v2, OmniPath ligrecextra, Ramilowski 2015, connectomeDB2020, iTALK; secreted ligand; literature supported; predicted; growth factor; PMID 9872992
BMP10 (Bone morphogenetic protein 10): listed by Baccin 2019 (via LIANA), CellTalkDB, Cellinker (via LIANA), ConnectomeDB2025, EMBRACE (via LIANA), LIANA consensus, LRdb, NicheNet v2, OmniPath ligrecextra, Ramilowski 2015, connectomeDB2020, iTALK; secreted ligand; literature supported; PMID 21737454, 31540324
INHBA (Inhibin beta A chain): listed by Baccin 2019 (via LIANA), CellTalkDB, ConnectomeDB2025, EMBRACE (via LIANA), LIANA consensus, LRdb, NicheNet v1, NicheNet v2, OmniPath ligrecextra, Ramilowski 2015, connectomeDB2020, iTALK; secreted ligand; literature supported; predicted; PMID 9872992, 16189514
TGFB2 (Transforming growth factor beta-2 proprotein): listed by Baccin 2019 (via LIANA), CellTalkDB, Cellinker (via LIANA), EMBRACE (via LIANA), LIANA consensus, LRdb, NicheNet v1, NicheNet v2, OmniPath ligrecextra, Ramilowski 2015, connectomeDB2020, iTALK; secreted ligand; literature supported; predicted; growth factor; PMID 12015308
GDF2 (Growth/differentiation factor 2): listed by Baccin 2019 (via LIANA), CellTalkDB, Cellinker (via LIANA), ConnectomeDB2025, LIANA consensus, LRdb, NicheNet v2, OmniPath ligrecextra, Ramilowski 2015, connectomeDB2020, iTALK; secreted ligand; literature supported; PMID 28564608, 7068149, 17311849, 21737454, 31540324
INHBE (Inhibin beta E chain): listed by EMBRACE (via LIANA), OmniPath ligrecextra, Ramilowski 2015, iTALK; putative
LGALS3 (Galectin-3): listed by Cellinker (via LIANA), ConnectomeDB2025, LIANA consensus, NicheNet v2; PMID 31540324
SPARC (SPARC): listed by Cellinker (via LIANA), ConnectomeDB2025, LIANA consensus, NicheNet v2; inferred from the human pair; PMID 21708981
ITGB1 (Integrin beta-1): listed by Cellinker (via LIANA), NicheNet v1; predicted
SCEL (Sciellin): listed by Cellinker (via LIANA), LIANA consensus
ARRB2 (Beta-arrestin-2): listed by Cellinker (via LIANA)
BMPR1A (Bone morphogenetic protein receptor type-1A): listed by Cellinker (via LIANA)
BMPR1B (Bone morphogenetic protein receptor type-1B): listed by Cellinker (via LIANA)
CTTN (Src substrate cortactin): listed by Cellinker (via LIANA)
FAM126B: listed by Cellinker (via LIANA)
FN1 (Fibronectin): listed by Cellinker (via LIANA)
ITGA2B (Integrin alpha-IIb): listed by Cellinker (via LIANA)
ITGA5 (Integrin alpha-5): listed by Cellinker (via LIANA)
KCNAB1 (Voltage-gated potassium channel subunit beta-1): listed by Cellinker (via LIANA)
KDR (Vascular endothelial growth factor receptor 2): listed by Cellinker (via LIANA)
RGS19 (Regulator of G protein signaling 19): listed by Cellinker (via LIANA)
SMAP1 (Stromal membrane-associated protein 1): listed by Cellinker (via LIANA)
TGFBR1 (TGF-beta receptor type-1): listed by Cellinker (via LIANA)
TRIP6 (Thyroid receptor-interacting protein 6): listed by Cellinker (via LIANA)
ZYX (Zyxin): listed by Cellinker (via LIANA)